MNXR117454: rhamnogalacturonan exolyase

Reaction: 4-deoxy-4,5-unsaturated alpha-D-galactopyranosyluronate-[rhamnogalacturonan I oligosaccharide] = 2-O-(4-deoxy-beta-L-threo-hex-4-enopyranuronosyl)-alpha-L-rhamnose + alpha-D-galacturonate-[rhamnogalacturonan I oligosaccharide]
Not balanced or not checked.
Compounds:
- 4-deoxy-4,5-unsaturated alpha-D-galactopyranosyluronate-[rhamnogalacturonan I oligosaccharide] (MNXM11328; metacycM:Delta-GalA-rhamnogalacturonan), C6H6O6*, charge -1, SMILES [*]O[C@H]1OC(C(=O)[O-])=C[C@H](O)[C@H]1O
- 2-O-(4-deoxy-beta-L-threo-hex-4-enopyranuronosyl)-alpha-L-rhamnose (MNXM3469; chebi:62478), C12H17O10, charge -1, SMILES C[C@@H]1O[C@@H](O)[C@H](O[C@H]2OC(C(=O)[O-])=C[C@H](O)[C@H]2O)[C@H](O)[C@H]1O
- alpha-D-galacturonate-[rhamnogalacturonan I oligosaccharide] (MNXM8493; metacycM:D-galacturonate-rhamnogalacturonan), C6H8O7*, charge -1, SMILES [*]O[C@H]1O[C@H](C(=O)[O-])[C@H](O)[C@H](O)[C@H]1O
EC numbers: 4.2.2.24 (rhamnogalacturonan exolyase)

The same reaction in each source database:
- MetaCyc RXN-12268: 4-deoxy-4,5-unsaturated alpha-D-galactopyranosyluronate-[rhamnogalacturonan I oligosaccharide] => 2-O-(4-deoxy-beta-L-threo-hex-4-enopyranuronosyl)-alpha-L-rhamnopyranose + alpha-D-galacturonate-[rhamnogalacturonan I oligosaccharide]
- ModelSEED rxn22730 (rhamnogalacturonan exolyase; RXN-12268.c; YesX; alpha-L-rhamnopyranosyl-(1->4)-alpha-D-galactopyranosyluronate exolyase): Delta-GalA-rhamnogalacturonan = 2-O-(4-deoxy-beta-L-threo-hex-4-enopyranuronosyl)-alpha-L-rhamnopyranose + D-galacturonate-rhamnogalacturonan
